4-(3'-acetyl-5'-hydroxy-4'-oxo-1',4'-dihydronapthalen-2'-yl)-3-oxobutanoate (cpd26552) in ModelSEED biochemistry

formula C16H13O6, charge -1, mass 302.0; SMILES CC(=O)c1c(CC(=O)CC(=O)[O-])cc2cccc(O)c2c1O; InChIKey BIXNFAVFQMKBQG-UHFFFAOYSA-M

Synonyms: bicyclic intermediate; intermediate4

MetaCyc CPD1A0-6104

Formed in:
- Actinorhodin-Intermediate-3 <=> H2O + 4-(3'-acetyl-5'-hydroxy-4'-oxo-1',4'-dihydronapthalen-2'-yl)-3-oxobutanoate + Polyketide-ACP-Proteins (rxn26493, EC 4.-.-.-)
- H2O + Actinorhodin-Intermediate-4 <=> H+ + 4-(3'-acetyl-5'-hydroxy-4'-oxo-1',4'-dihydronapthalen-2'-yl)-3-oxobutanoate + Polyketide-ACP-Proteins (rxn41906)
Consumed in:
- NADPH + H+ + 4-(3'-acetyl-5'-hydroxy-4'-oxo-1',4'-dihydronapthalen-2'-yl)-3-oxobutanoate <=> NADP + (S)-Chiral alcohol (rxn26494, EC 1.1.1.-)